Category: Malignant mesothelioma
Organism: Homo sapiens
Source: DisGeNet, disease

Members (105):
1. ADAMTS2, AGO1, AGO2, ANXA2, APOA1, BAP1, BCL10, BCL2, C9, CALB2, CCL23, CCL27, CCL3, CCL5, CCL7, CCNE2, CDK6, CDKN1A, CDKN2A, CFAP45, CLEC11A, COL12A1, COPG1, CSF1, CTNNB1, CXCL12, CXCL13, CXCL8, CXCL9, DDX3X, DDX51, EFEMP1, EGFR, ENOX2, EPHX1, F9, FCN2, FGD6, FGF18, FGF9, FN1, FTH1, GPR27, GPR37, GSTM1, HDAC4, HEPH, HGF, ICAM2, IFNG
2. IGF2BP3, IL12B, IL1A, IL2RA, IL3, IL4, IL6, ILK, KIT, LIMCH1, LTA, MCAM, MDK, MET, MIF, MLANA, MSLN, MTMR4, MUC1, NANOS1, NAT2, NF2, NGF, OSMR, PARP1, PDPN, PLLP, PTPRF, PYCARD, RAF1, RXRA, RYR2, SDC1, SEMA4F, SERPINA4, SETD2, SETDB1, SF3B1, SLC22A5, SLC2A1, SMARCA2, SOD2, TBL1XR1, TF, TFDP2, TGFB2, TNFRSF8, TP53, TRAF7, TXN
3. ULK2, VIM, WNT3, WT1, WWC1